Organism: Mus musculus
Source: MouseCyc (gene list; steps from MetaCyc)

Reactions in order:
1. D-glucopyranose 6-phosphate <=> α-D-glucopyranose 1-phosphate (EC 5.4.2.2)
2. α-D-glucopyranose 1-phosphate + UTP + H+ <=> UDP-α-D-glucose + diphosphate (EC 2.7.7.64, 2.7.7.9)
3. UDP-α-D-glucose + H2O + 2 NAD+ => UDP-α-D-glucuronate + 2 NADH + 3 H+ (EC 1.1.1.22)
4. UDP-α-D-glucose <=> UDP-α-D-galactose (EC 5.1.3.2)
5. α-D-glucose 6-phosphate <=> β-D-fructofuranose 6-phosphate (EC 5.3.1.9)
6. β-D-fructofuranose 6-phosphate <=> D-mannopyranose 6-phosphate (EC 5.3.1.8)
7. D-mannopyranose 6-phosphate => α-D-mannose 1-phosphate (EC 5.4.2.8)
8. H+ + α-D-mannose 1-phosphate + GTP => GDP-α-D-mannose + diphosphate (EC 2.7.7.13)
9. GDP-α-D-mannose => GDP-4-dehydro-α-D-rhamnose + H2O (EC 4.2.1.47)
10. GDP-4-dehydro-α-D-rhamnose => GDP-4-dehydro-6-deoxy-β-L-galactose (EC 5)
11. GDP-4-dehydro-6-deoxy-β-L-galactose + NADPH + H+ => GDP-β-L-fucose + NADP+ (EC 1)

Genes (14): Galk1, Galk2, Galt, Gale, Ugp2, Ugdh, Gfus, Gmds, Gmppa, Gmppb, Pmm2, Pmm1, Mpi, Gpi1

This is the pathway colanic acid building blocks biosynthesis

Identifier: COLANSYN-PWY
Pathway class: Carbohydrate Biosynthesis
Sub-pathways: UDP-α-D-glucuronate biosynthesis (from UDP-glucose); UDP-α-D-galactose biosynthesis; UDP-α-D-glucose biosynthesis; GDP-mannose biosynthesis; GDP-L-fucose biosynthesis I (from GDP-D-mannose)
Expected taxonomic range: Pseudomonadota
Key reactions: GDP-L-fucose synthase; GDP-L-fucose synthase
References: PMID 4941627, 3888955, 4902806, 16153174, 12045108, 8759852, 8763957, 16756484

Summary (from the reference record of this pathway):
Colanic acid, also known as the M antigen, is an extracellular polysaccharide found in Enterobacteriaceae. It is a polyanionic heteropolysaccharide containing a repeat unit with D-glucose, L-fucose, D-galactose, and D-glucuronate sugars that are nonstoichiometrically decorated with O-acetyl and pyruvate side chains [PMID 4902806, 4941627]. The sugars need to be activated in the form of nucleotide sugars ( UDP-α-D-glucose, GDP-β-L-fucose, UDP-α-D-galactose and UDP-α-D-glucuronate, respectively) prior to their assembly [PMID 8759852, 8763957].

The colanic acid polysaccharide repeat is assembled on the membrane lipid all-trans-dodecaprenyl diphosphate by a series of glycosyl transferases on the cytoplasmic face of the inner membrane, after which the single repeat is flipped to the periplasmic side and polymerized by the Wzy-dependent pathway (reviewed in [PMID 12045108] and [PMID 16756484]). Subsequently, the polymer is believed to be cleaved from the all-trans-dodecaprenyl diphosphate anchor, transported across the periplasm, and excreted into the extracellular space, although this process is not well understood.

Colanic acid biosynthesis has been linked to a cluster of 19 genes, which were named wca [PMID 8759852, 8763957]. This gene cluster is tightly regulated by a complex signal transduction cascade governed by the rcs (regulator of capsule synthesis) phosphorelay system [PMID 3888955, 16153174].
